undecanal
Homo sapiens, Comparative Toxicogenomics Database, MeSH C479548

Undecanal analog results in increased expression of mRNA:
- ATF3, CXCL8, DNAJB4, GCLM (PMID 27965148)

Interactions in context:
- undecanal inhibits the reaction [bourgeonal binds to and results in increased activity of OR1D2 protein] (PMID 21454470)
